HNRNPA1: innate immunity interactions
Curated in InnateDB. Organism: Homo sapiens.

APP interacts with HNRNPA1 (physical association). protein array, PMID 21832049
CSF2 interacts with HNRNPA1 (physical association; CSF2 rna). affinity chromatography technology, epithelial cell, cervical cancer cell line, PMID 12565831
CTNNB1 physically interacts with HNRNPA1 (physical interaction). coimmunoprecipitation, kidney cell line, PMID 15492215
Complex of 7 interactors (physical association). confocal microscopy, epithelial cell, carcinoma cell line, PMID 24120475; coimmunoprecipitation, epithelial cell, carcinoma cell, PMID 24120475
EED interacts with HNRNPA1 (physical association). anti bait coimmunoprecipitation, epithelial cell, prostate gland, PMID 24457600; affinity chromatography technology, PMID 24457600
HNRNPA1 interacts with ELAVL1 (physical association; HNRNPA1 rna). anti bait coimmunoprecipitation, epithelial cell, cervical cancer cell line, PMID 19322201
HNRNPA1 interacts with IL10 (transcriptional regulation; IL10 dna). chromatin immunoprecipitation assays, mononuclear cell, peripheral blood mononuclear cell, PMID 19349988
HNRNPA1 interacts with KHDRBS1 (physical association). coimmunoprecipitation, epithelial cell, cervical cancer cell line, PMID 17548472
HNRNPA1 interacts with MAPK14 (physical association). anti tag coimmunoprecipitation, epithelial cell, embryonic kidney cell line, PMID 19349988
HNRNPA1 interacts with TOP1 (physical association). two hybrid, PMID 17481653; affinity chromatography technology, PMID 15848144
HNRNPA1 interacts with XIAP (translational regulation). affinity chromatography technology, PMID 17287399; nucleic acid uv cross-linking assay, PMID 17287399
IL6 interacts with HNRNPA1 (physical association; IL6 dna). chromatin immunoprecipitation assay, epithelial cell, cervical cancer cell line, PMID 23985572
NOD2 interacts with HNRNPA1 (physical association). anti tag coimmunoprecipitation, epithelial cell, embryonic kidney cell line, PMID 19349988
Phosphorylation of HNRNPA1 by SRPK1 (phosphorylation reaction; SRPK1 as enzyme, HNRNPA1 as enzyme target). protein kinase assay, PMID 23602568
RNF2 interacts with HNRNPA1 (physical association). anti bait coimmunoprecipitation, epithelial cell, prostate gland, PMID 24457600; affinity chromatography technology, PMID 24457600
TNFRSF10B interacts with HNRNPA1 (physical association). coimmunoprecipitation, pancreatic ductal cell, pancreatic adenocarcinoma cell line, PMID 24120475